MNXR199206: reaction in the MetaNetX namespace

Reaction: UDP + 3-O-{alpha-L-Rha-(1->3)-[beta-D-Gal-(1->2)]-beta-D-GlcA}-quillaic acid beta-D-Api-(1->3)-beta-D-Xyl-(1->4)-alpha-L-Rha-(1->2)-beta-D-Fuc ester + H(+) = UDP-alpha-D-apiose + 3-O-{alpha-L-Rha-(1->3)-[beta-D-Gal-(1->2)]-beta-D-GlcA}-quillaic acid beta-D-Xyl-(1->4)-alpha-L-Rha-(1->2)-beta-D-Fuc ester
Mass and charge balanced.
Compounds:
- UDP (MNXM1102128; chebi:58223), C9H11N2O12P2, charge -3, SMILES O=C1C=CN([C@@H]2O[C@H](COP(=O)([O-])OP(=O)([O-])[O-])[C@@H](O)[C@H]2O)C(=O)N1
- 3-O-{alpha-L-Rha-(1->3)-[beta-D-Gal-(1->2)]-beta-D-GlcA}-quillaic acid beta-D-Api-(1->3)-beta-D-Xyl-(1->4)-alpha-L-Rha-(1->2)-beta-D-Fuc ester (MNXM1413222; chebi:234177), C70H109O36, charge -1, SMILES C[C@@H]1O[C@@H](O[C@H]2[C@H](O)[C@@H](C(=O)[O-])O[C@@H](O[C@H]3CC[C@]4(C)[C@H]5CC=C6[C@@H]7CC(C)(C)CC[C@]7(C(=O)O[C@@H]7O[C@H](C)[C@H](O)[C@H](O)[C@H]7O[C@@H]7O[C@@H](C)[C@H](O[C@@H]8OC[C@@H](O)[C@H](O[C@@H]9OC[C@](O)(CO)[C@H]9O)[C@H]8O)[C@@H](O)[C@H]7O)[C@H](O)C[C@@]6(C)[C@]5(C)CC[C@H]4[C@]3(C)C=O)[C@@H]2O[C@@H]2O[C@H](CO)[C@H](O)[C@H](O)[C@H]2O)[C@H](O)[C@H](O)[C@H]1O
- H(+) (MNXM1; mnx:PROTON), H, charge 1, SMILES [H+]
- UDP-alpha-D-apiose (MNXM1108327; chebi:73883), C14H20N2O16P2, charge -2, SMILES O=C1C=CN([C@@H]2O[C@H](COP(=O)([O-])OP(=O)([O-])O[C@H]3OC[C@](O)(CO)[C@H]3O)[C@@H](O)[C@H]2O)C(=O)N1
- 3-O-{alpha-L-Rha-(1->3)-[beta-D-Gal-(1->2)]-beta-D-GlcA}-quillaic acid beta-D-Xyl-(1->4)-alpha-L-Rha-(1->2)-beta-D-Fuc ester (MNXM1413224; chebi:234179), C65H101O32, charge -1, SMILES C[C@@H]1O[C@@H](O[C@H]2[C@H](O)[C@@H](C(=O)[O-])O[C@@H](O[C@H]3CC[C@]4(C)[C@H]5CC=C6[C@@H]7CC(C)(C)CC[C@]7(C(=O)O[C@@H]7O[C@H](C)[C@H](O)[C@H](O)[C@H]7O[C@@H]7O[C@@H](C)[C@H](O[C@@H]8OC[C@@H](O)[C@H](O)[C@H]8O)[C@@H](O)[C@H]7O)[C@H](O)C[C@@]6(C)[C@]5(C)CC[C@H]4[C@]3(C)C=O)[C@@H]2O[C@@H]2O[C@H](CO)[C@H](O)[C@H](O)[C@H]2O)[C@H](O)[C@H](O)[C@H]1O
EC numbers: 2.4.2.-

The same reaction in each source database:
- KEGG R13163: Quillaic acid 3-O-alpha-L-rhamnosyl-1,3-(beta-D-galactosyl-1,2)-beta-D-glucuronide-28-O-beta-D-xylosyl-1,4-alpha-L-rhamnosyl-1,2-beta-D-fucoside + UDP-apiose <=> Quillaic acid 3-O-alpha-L-rhamnosyl-1,3-(beta-D-galactosyl-1,2)-beta-D-glucuronide-28-O-beta-D-apiosyl-1,3-beta-D-xylosyl-1,4-alpha-L-rhamnosyl-1,2-beta-D-fucoside + UDP
